Increased, Atrioventricular block and bradycardia
Key event 444, AOP-Wiki

Level of organisation: Organ
Organ: heart
Component: object atrioventricular block (D054537), action increased
Component: object decreased heart rate (D001919), action increased
Upstream events: Decreased, Sodium conductance 1
Downstream events: Respiratory distress/arrest

Part of:
- Sodium channel inhibition leading to congenital malformations (AOP 94, as key event)

How it works:
The rhythm of conduction between the atria and ventricles of the heart regulate heart rate. Disruption of heart rhythm can lead to reduced heart rate.

How it is measured or detected:
Atrioventricular block and heart rate can be measured with an electrocardiogram (ECG).

Taxonomic applicability:
This key event is only relevant to organisms with a heart.